A 86929
Macaca, Comparative Toxicogenomics Database, MeSH C095427

Interactions in context:
- A 86929 binds to and results in increased activity of DRD1 protein (PMID 9103530)
